ATP2A2: innate immunity interactions
Curated in InnateDB. Organism: Homo sapiens.

ADRB2 interacts with ATP2A2 (physical association). affinity chromatography technology, epithelial cell, embryonic kidney cell line, PMID 23798571
EZH2 interacts with ATP2A2 (physical association). anti bait coimmunoprecipitation, epithelial cell, prostate gland, PMID 24457600; affinity chromatography technology, PMID 24457600
RNF2 interacts with ATP2A2 (physical association). anti bait coimmunoprecipitation, epithelial cell, prostate gland, PMID 24457600; affinity chromatography technology, PMID 24457600
SUZ12 interacts with ATP2A2 (physical association). anti bait coimmunoprecipitation, epithelial cell, prostate gland, PMID 24457600; affinity chromatography technology, PMID 24457600